Organism: Escherichia coli K-12 MG1655
Location: Cell inner membrane; Multi-pass membrane protein
General function: Involved in glycerol-3-phosphate transmembrane transporter activity
Specific function: Responsible for glycerol-3-phosphate uptake

Pathways:
glycerol metabolism (PW000914); glycerol metabolism II (PW000915); glycerol metabolism III (sn-glycero-3-phosphoethanolamine) (PW000916); glycerol metabolism IV (glycerophosphoglycerol) (PW000917); glycerol metabolism V (glycerophosphoserine) (PW000918); inner membrane transport (PW000786)

Metabolites:
Glycerol 3-phosphate; Phosphate

Gene Ontology:
Component: cell part; integral to membrane; intrinsic to membrane; membrane part
Function: alcohol transmembrane transporter activity; glycerol transmembrane transporter activity; glycerol-3-phosphate transmembrane transporter activity; polyol transmembrane transporter activity; substrate-specific transmembrane transporter activity; transmembrane transporter activity; transporter activity
Process: carbohydrate transport; establishment of localization; glycerol transport; glycerol-3-phosphate transport; transmembrane transport; transport

References:
PMID 9278503, PMID 15919996, PMID 3329281, PMID 3141744, PMID 16738553, PMID 12893936, PMID 9205837

Protein: Glycerol-3-phosphate transporter (glpT, b2240, UniProt P08194); also called G-3-P transporter, G-3-P permease